Text mining of the figure suggests these Homo sapiens genes: MT-CO2, TNF, CCL5, CXCL9, CXCL10, CXCL11, NIN, CXCL8, CXCL12, CCL22

Caption: BCG-driven activation of the bladder cancer TME involves the NFκB/TNFα signaling pathway and IRFs/IFN pathway. While the IRF/IFN pathway selectively induces the chemokines attracting the desirable effector cells, the NFκB/TNFα pathway enhances the induction of both the CTL-attracting cytokines, CCL5, CXCL9, CXCL10, and CXCL11, but also amplifies the undesirable COX2/PGE2/EP4 pathway, which orchestrates the induction, activation, and recruitment of MDSCs and Tregs, through chemokines such as CXCL8, CXCL12, and CCL22. The combination of BCG with COX2- or EP4 blockers can selectively augment the attraction of CTLs while neutralizing PGE2-dependent suppressive factors and Treg and MDSC attractants, suggesting its potential to augment effective anti-tumor immunity in response to BCG treatment
Paper: Breaking Barriers: Modulation of Tumor Microenvironment to Enhance Bacillus Calmette–Guérin Immunotherapy of Bladder Cancer. Omar M. Ibrahim, et al. Cells. 2024 Apr;13(8). PMC11049012, F1
Pathway figure: BCG-driven activation of the bladder cancer TME involves the NFKB/TNFA signaling pathway and IRFs/IFN pathway
